IMP biosynthesis via salvage pathway in Cricetulus griseus (Chinese hamster) (Cricetulus barabensis griseus)

Class: Purine metabolism

Sub-pathway: IMP from hypoxanthine
Step 1 of 1: Hypoxanthine-guanine phosphoribosyltransferase, gene HPRT1, UniProt P00494, EC 2.4.2.8
  hypoxanthine + 5-phospho-alpha-D-ribose 1-diphosphate => IMP + diphosphate [RHEA:17973]
  guanine + 5-phospho-alpha-D-ribose 1-diphosphate => GMP + diphosphate [RHEA:25424]
  Cofactors: Mg(2+)
  Location: Cytoplasm
  Function: Converts guanine to guanosine monophosphate, and hypoxanthine to inosine monophosphate. Transfers the 5-phosphoribosyl group from 5-phosphoribosylpyrophosphate onto the purine. Plays a central role in the generation of purine nucleotides through the purine salvage pathway (By similarity).
